MNXR204430: reaction in the MetaNetX namespace

Reaction: R total Coenzyme A + cholesterol = cholesterol ester + CoA
Not balanced or not checked.
Compounds:
- R total Coenzyme A (MNXM1563872; vmhM:Rtotalcoa), C22H31N7O17P3S*, charge -4, SMILES [*]C(=O)SCCNC(=O)CCNC(=O)[C@H](O)C(C)(C)COP(=O)([O-])OP(=O)([O-])OC[C@H]1O[C@@H](N2C=NC3=C(N)N=CN=C32)[C@H](O)[C@@H]1OP(=O)([O-])[O-]
- cholesterol (MNXM726122; chebi:16113), C27H46O, charge 0, SMILES CC(C)CCC[C@@H](C)[C@H]1CC[C@H]2[C@@H]3CC=C4C[C@@H](O)CC[C@]4(C)[C@H]3CC[C@]12C
- cholesterol ester (MNXM1564118; vmhM:xolest2_hs), C28H45O2*, charge 0, SMILES [*]C(=O)O[C@H]1CC[C@@]2(C)C(=CC[C@H]3[C@@H]4CC[C@H]([C@H](C)CCCC(C)C)[C@@]4(C)CC[C@@H]32)C1
- CoA (MNXM727276; chebi:57287), C21H32N7O16P3S, charge -4, SMILES CC(C)(COP(=O)([O-])OP(=O)([O-])OC[C@H]1O[C@@H](N2C=NC3=C2N=CN=C3N)[C@H](O)[C@@H]1OP(=O)([O-])[O-])[C@@H](O)C(=O)NCCC(=O)NCCS

The same reaction in each source database:
- VMH CHOLESACATc: R total Coenzyme A + cholesterol => Coenzyme A + cholesterol ester
